alpha-D-galactosyl-(1->3)-alpha-D-galactosyl-(1->3)-beta-D-galactosyl-(1->3)-N-acetyl-beta-D-galactosaminyl-(1->4)-[N-acetyl-alpha-neuraminosyl-(2->8)-N-acetyl-alpha-neuraminosyl-(2->3)]-beta-D-galactosyl-(1->4)-beta-D-glucosyl-(11')-ceramide(2-) 

SwissLipids class SLM:000782013.
Parent class: Ganglioside
Formula: C64H102N4O49R2
SMILES: [C@@]1(O[C@]([C@@H]([C@H](C1)O)NC(C)=O)([C@@H]([C@@H](CO)O)O)[H])(C([O-])=O)O[C@@H]([C@H]([C@@]2(O[C@](O[C@H]3[C@H]([C@H](O[C@H]([C@@H]3O)O[C@@H]4[C@H](O[C@@H](OC[C@@H]([C@@H](*)O)NC(=O)*)[C@@H]([C@H]4O)O)CO)CO)O[C@H]5[C@@H]([C@H]([C@@H](O)[C@H](O5)CO)O[C@@H]6O[C@@H]([C@@H]([C@@H]([C@H]6O)O[C@H]7O[C@@H]([C@@H]([C@@H]([C@H]7O)O[C@H]8O[C@@H]([C@@H]([C@@H]([C@H]8O)O)O)CO)O)CO)O)CO)NC(C)=O)(C[C@H](O)[C@H]2NC(=O)C)C([O-])=O)[H])O)CO
ChEBI: CHEBI:141785
Subclasses: Ganglioside GalGal-GD1b(d18:1(4E)); Ganglioside GalGal-GD1b(d18:0); Ganglioside GalGal-GD1b(t18:0); Ganglioside GalGal-GD1b(d20:0); Ganglioside GalGal-GD1b(d20:1(4E))